Compound: Poly-gamma-D-glutamate
KEGG compound C05723

Properties
* Formula: (C5H7NO3)n

Reactions
* L-Glutamate <=> Poly-gamma-D-glutamate (R00263)

Comment
* Generic compound in reaction hierarchy

Cross-references
* PubChem: 8028
* ChEBI: 169453 8296
